MNXR201464: O-fucosylpeptide 3-beta-N-acetylglucosaminyltransferase

Reaction: UDP (MNXM1102128) + 3-O-(N-acetyl-beta-D-glucosaminyl-(1->3)-alpha-L-fucosyl)-L-seryl-[EGF-like domain protein] (MNXM1563332) = UDP-N-acetyl-alpha-D-glucosamine (MNXM1104529) + 3-O-(alpha-L-fucosyl)-L-seryl-[EGF-like domain protein] (MNXM1563331)
Not balanced or not checked.
Compounds:
- UDP (MNXM1102128; chebi:58223), C9H11N2O12P2, charge -3, SMILES O=C1C=CN([C@@H]2O[C@H](COP(=O)([O-])OP(=O)([O-])[O-])[C@@H](O)[C@H]2O)C(=O)N1
- 3-O-(N-acetyl-beta-D-glucosaminyl-(1->3)-alpha-L-fucosyl)-L-seryl-[EGF-like domain protein] (MNXM1563332; rheaG:17920)
- UDP-N-acetyl-alpha-D-glucosamine (MNXM1104529; chebi:57705), C17H25N3O17P2, charge -2, SMILES CC(=O)N[C@H]1[C@@H](OP(=O)([O-])OP(=O)([O-])OC[C@H]2O[C@@H](N3C=CC(=O)NC3=O)[C@H](O)[C@@H]2O)O[C@H](CO)[C@@H](O)[C@@H]1O
- 3-O-(alpha-L-fucosyl)-L-seryl-[EGF-like domain protein] (MNXM1563331; rheaG:17919)
EC numbers: 2.4.1.222 (O-fucosylpeptide 3-beta-N-acetylglucosaminyltransferase)

The same reaction in each source database:
- Rhea 70511: 3-O-(alpha-L-fucosyl)-L-seryl-[EGF-like domain protein] + UDP-N-acetyl-alpha-D-glucosamine = 3-O-(N-acetyl-beta-D-glucosaminyl-(1->3)-alpha-L-fucosyl)-L-seryl-[EGF-like domain protein] + UDP + H(+)
